Organism: Methanospirillum hungatei JF-1 (strain ATCC 27890 / DSM 864 / NBRC 100397 / JF-1)

Sub-pathway: IMP from hypoxanthine
Step 1 of 1: Hypoxanthine/guanine phosphoribosyltransferase, gene hpt (Mhun_2612), UniProt Q2FSD3, EC 2.4.2.8
  IMP + diphosphate = hypoxanthine + 5-phospho-alpha-D-ribose 1-diphosphate [RHEA:17973]
  GMP + diphosphate = guanine + 5-phospho-alpha-D-ribose 1-diphosphate [RHEA:25424]
  Location: Cytoplasm
  Function: Catalyzes a salvage reaction resulting in the formation of IMP that is energically less costly than de novo synthesis.
  Evidence for the pathway: by sequence model

Pathway: IMP biosynthesis via salvage pathway (purine metabolism) in Methanospirillum hungatei JF-1 (strain ATCC 27890 / DSM 864 / NBRC 100397 / JF-1).
